Organism: Homo sapiens

Receptors in cell-cell communication lists:
CCKBR (Gastrin/cholecystokinin type B receptor): listed by Cellinker (via LIANA)
CCR7 (C-C chemokine receptor type 7): listed by Cellinker (via LIANA)
CXCR4 (C-X-C chemokine receptor type 4): listed by Cellinker (via LIANA)
GPR37 (Prosaposin receptor GPR37): listed by Cellinker (via LIANA)
HNRNPK (Heterogeneous nuclear ribonucleoprotein K): listed by Cellinker (via LIANA)
MBP (Myelin basic protein): listed by Cellinker (via LIANA)
MGLL (Monoglyceride lipase): listed by Cellinker (via LIANA)
MOG (Myelin-oligodendrocyte glycoprotein): listed by Cellinker (via LIANA)
PRNP (Alternative prion protein): listed by Cellinker (via LIANA)
SLC52A2 (Solute carrier family 52, riboflavin transporter, member 2): listed by Cellinker (via LIANA)
TMEM259 (Membralin): listed by Cellinker (via LIANA)
VAPA (Vesicle-associated membrane protein-associated protein A): listed by Cellinker (via LIANA)
YWHAQ (14-3-3 protein theta): listed by Cellinker (via LIANA)

Ligand: ADRB2
Protein name: Beta-2 adrenergic receptor